Folic Acid (part 28 of 43)
Mus musculus, Comparative Toxicogenomics Database, MeSH D005492

- [1,2-Dimethylhydrazine co-treated with Folic Acid] results in increased expression of PFN2 mRNA (PMID 22206623)
- [Methionine deficiency co-treated with Choline deficiency co-treated with Folic Acid deficiency] results in increased expression of PFN4 mRNA (PMID 20938992)
- [1,2-Dimethylhydrazine co-treated with Folic Acid] results in decreased expression of PGAM1 mRNA (PMID 22206623)
- [Methionine deficiency co-treated with Choline deficiency co-treated with Folic Acid deficiency] results in decreased methylation of PGAM5 gene (PMID 20938992)
- [1,2-Dimethylhydrazine co-treated with Folic Acid] results in decreased expression of PGAP2 mRNA (PMID 22206623)
- [1,2-Dimethylhydrazine co-treated with Folic Acid] results in decreased expression of PGAP3 mRNA (PMID 22206623)
- [1,2-Dimethylhydrazine co-treated with Folic Acid] results in decreased expression of PGAP4 mRNA (PMID 22206623)
- [1,2-Dimethylhydrazine co-treated with Folic Acid] results in decreased expression of PGAP6 mRNA (PMID 22206623)
- [Methionine deficiency co-treated with Choline deficiency co-treated with Folic Acid deficiency] results in decreased methylation of PGBD5 gene (PMID 20938992)
- [Methionine deficiency co-treated with Choline deficiency co-treated with Folic Acid deficiency] results in decreased methylation of PGC gene (PMID 20938992)
- Folic Acid inhibits the reaction [1,2-Dimethylhydrazine results in increased expression of PGD mRNA] (PMID 22206623)
- [Methionine deficiency co-treated with Choline deficiency co-treated with Folic Acid deficiency] results in decreased methylation of and results in increased expression of PGD (PMID 20938992)
- [Methionine deficiency co-treated with Choline deficiency co-treated with Folic Acid deficiency] results in increased expression of PGD mRNA (PMID 20938992)
- [Methionine deficiency co-treated with Choline deficiency co-treated with Folic Acid deficiency] results in increased methylation of PGD gene (PMID 20938992)
- [Methionine deficiency co-treated with Choline deficiency co-treated with Folic Acid deficiency] results in increased methylation of PGF gene (PMID 20938992)
- [1,2-Dimethylhydrazine co-treated with Folic Acid] results in decreased expression of PGGHG mRNA (PMID 22206623)
- [1,2-Dimethylhydrazine co-treated with Folic Acid] results in decreased expression of PGK1 mRNA (PMID 22206623)
- [1,2-Dimethylhydrazine co-treated with Folic Acid] results in decreased expression of PGLS mRNA (PMID 22206623)
- [Methionine deficiency co-treated with Choline deficiency co-treated with Folic Acid deficiency] results in increased methylation of PGLS gene (PMID 20938992)
- Folic Acid inhibits the reaction [1,2-Dimethylhydrazine results in increased expression of PGLYRP1 mRNA] (PMID 22206623)
- [Methionine deficiency co-treated with Choline deficiency co-treated with Folic Acid deficiency] results in increased expression of PGLYRP1 mRNA (PMID 20938992)
- [Methionine deficiency co-treated with Choline deficiency co-treated with Folic Acid deficiency] results in increased expression of PGM2L1 mRNA (PMID 20938992)
- [1,2-Dimethylhydrazine co-treated with Folic Acid] results in decreased expression of PGM3 mRNA (PMID 22206623)
- [Methionine deficiency co-treated with Choline deficiency co-treated with Folic Acid deficiency] results in increased expression of PGM3 mRNA (PMID 20938992)
- [Methionine deficiency co-treated with Choline deficiency co-treated with Folic Acid deficiency] results in increased methylation of PGM3 gene (PMID 20938992)
- Folic Acid inhibits the reaction [1,2-Dimethylhydrazine results in decreased expression of PGM5 mRNA] (PMID 22206623)
- [Methionine deficiency co-treated with Choline deficiency co-treated with Folic Acid deficiency] results in decreased expression of PGM5 mRNA (PMID 20938992)
- [Methionine deficiency co-treated with Choline deficiency co-treated with Folic Acid deficiency] results in increased methylation of PGM5 gene (PMID 20938992)
- [1,2-Dimethylhydrazine co-treated with Folic Acid] results in decreased expression of PGP mRNA (PMID 22206623)
- [Methionine deficiency co-treated with Choline deficiency co-treated with Folic Acid deficiency] results in decreased methylation of PGPEP1 gene (PMID 20938992)
- [1,2-Dimethylhydrazine co-treated with Folic Acid] results in decreased expression of PGRMC1 mRNA (PMID 22206623)
- [1,2-Dimethylhydrazine co-treated with Folic Acid] results in decreased expression of PGRMC2 mRNA (PMID 22206623)
- Folic Acid inhibits the reaction [1,2-Dimethylhydrazine results in decreased expression of PHACTR4 mRNA] (PMID 22206623)
- [1,2-Dimethylhydrazine co-treated with Folic Acid] results in decreased expression of PHB1 mRNA (PMID 22206623)
- Folic Acid inhibits the reaction [1,2-Dimethylhydrazine results in increased expression of PHB2 mRNA] (PMID 22206623)
- [Methionine deficiency co-treated with Choline deficiency co-treated with Folic Acid deficiency] results in decreased methylation of PHB2 gene (PMID 20938992)
- [Methionine deficiency co-treated with Choline deficiency co-treated with Folic Acid deficiency] results in increased expression of PHC1 mRNA (PMID 20938992)
- [Methionine deficiency co-treated with Choline deficiency co-treated with Folic Acid deficiency] results in decreased methylation of PHC3 gene (PMID 20938992)
- [1,2-Dimethylhydrazine co-treated with Folic Acid] results in decreased expression of PHETA1 mRNA (PMID 22206623)
- [1,2-Dimethylhydrazine co-treated with Folic Acid] results in decreased expression of PHF10 mRNA (PMID 22206623)
- [1,2-Dimethylhydrazine co-treated with Folic Acid] results in decreased expression of PHF13 mRNA (PMID 22206623)
- Folic Acid inhibits the reaction [1,2-Dimethylhydrazine results in increased expression of PHF14 mRNA] (PMID 22206623)
- [1,2-Dimethylhydrazine co-treated with Folic Acid] results in decreased expression of PHF23 mRNA (PMID 22206623)
- [1,2-Dimethylhydrazine co-treated with Folic Acid] results in decreased expression of PHF5A mRNA (PMID 22206623)
- [1,2-Dimethylhydrazine co-treated with Folic Acid] results in increased expression of PHF6 mRNA (PMID 22206623)
- [1,2-Dimethylhydrazine co-treated with Folic Acid] results in increased expression of PHF7 mRNA (PMID 22206623)
- [1,2-Dimethylhydrazine co-treated with Folic Acid] results in decreased expression of PHF8 mRNA (PMID 22206623)
- [Methionine deficiency co-treated with Choline deficiency co-treated with Folic Acid deficiency] results in decreased methylation of PHF8 gene (PMID 20938992)
- Folic Acid inhibits the reaction [1,2-Dimethylhydrazine results in increased expression of PHGDH mRNA] (PMID 22206623)
- [Methionine deficiency co-treated with Choline deficiency co-treated with Folic Acid deficiency] results in increased expression of PHGDH mRNA (PMID 20938992)
- [Methionine deficiency co-treated with Choline deficiency co-treated with Folic Acid deficiency] results in decreased methylation of PHKA1 gene (PMID 20938992)
- Folic Acid inhibits the reaction [1,2-Dimethylhydrazine results in increased expression of PHLDA1 mRNA] (PMID 22206623)
- Folic Acid inhibits the reaction [1,2-Dimethylhydrazine results in increased expression of PHLDA3 mRNA] (PMID 22206623)
- [Methionine deficiency co-treated with Choline deficiency co-treated with Folic Acid deficiency] results in increased expression of PHLDA3 mRNA (PMID 20938992)
- [Methionine deficiency co-treated with Choline deficiency co-treated with Folic Acid deficiency] results in decreased methylation of PHLDB1 gene (PMID 20938992)
- [1,2-Dimethylhydrazine co-treated with Folic Acid] results in increased expression of PHLDB2 mRNA (PMID 22206623)
- [Methionine deficiency co-treated with Choline deficiency co-treated with Folic Acid deficiency] results in decreased methylation of PHLDB2 gene (PMID 20938992)
- [Methionine deficiency co-treated with Choline deficiency co-treated with Folic Acid deficiency] results in increased methylation of PHLDB3 gene (PMID 20938992)
- [1,2-Dimethylhydrazine co-treated with Folic Acid] results in decreased expression of PHPT1 mRNA (PMID 22206623)
- [1,2-Dimethylhydrazine co-treated with Folic Acid] results in decreased expression of PHRF1 mRNA (PMID 22206623)
- [Methionine deficiency co-treated with Choline deficiency co-treated with Folic Acid deficiency] results in decreased expression of PHTF2 mRNA (PMID 20938992)
- [Methionine deficiency co-treated with Choline deficiency co-treated with Folic Acid deficiency] results in increased methylation of and results in decreased expression of PHTF2 (PMID 20938992)
- [Methionine deficiency co-treated with Choline deficiency co-treated with Folic Acid deficiency] results in increased methylation of PHTF2 gene (PMID 20938992)
- [1,2-Dimethylhydrazine co-treated with Folic Acid] results in decreased expression of PHYH mRNA (PMID 22206623)
- [1,2-Dimethylhydrazine co-treated with Folic Acid] results in decreased expression of PI4K2A mRNA (PMID 22206623)
- [1,2-Dimethylhydrazine co-treated with Folic Acid] results in decreased expression of PI4K2B mRNA (PMID 22206623)
- [Methionine deficiency co-treated with Choline deficiency co-treated with Folic Acid deficiency] results in decreased methylation of PIAS1 gene (PMID 20938992)
- Folic Acid inhibits the reaction [1,2-Dimethylhydrazine results in decreased expression of PICALM mRNA] (PMID 22206623)
- [1,2-Dimethylhydrazine co-treated with Folic Acid] results in increased expression of PIEZO1 mRNA (PMID 22206623)
- [Methionine deficiency co-treated with Choline deficiency co-treated with Folic Acid deficiency] results in decreased methylation of PIF1 gene (PMID 20938992)
- [Methionine deficiency co-treated with Choline deficiency co-treated with Folic Acid deficiency] results in increased expression of PIGA mRNA (PMID 20938992)
- [Methionine deficiency co-treated with Choline deficiency co-treated with Folic Acid deficiency] results in increased methylation of PIGA gene (PMID 20938992)
- [Methionine deficiency co-treated with Choline deficiency co-treated with Folic Acid deficiency] results in decreased methylation of PIGB gene (PMID 20938992)
- [1,2-Dimethylhydrazine co-treated with Folic Acid] results in decreased expression of PIGF mRNA (PMID 22206623)
- Folic Acid inhibits the reaction [Dexamethasone results in decreased expression of PIGF mRNA] (PMID 25912570)
- [Methionine deficiency co-treated with Choline deficiency co-treated with Folic Acid deficiency] results in decreased methylation of PIGQ gene (PMID 20938992)
- [1,2-Dimethylhydrazine co-treated with Folic Acid] results in decreased expression of PIGS mRNA (PMID 22206623)
- Folic Acid inhibits the reaction [1,2-Dimethylhydrazine results in decreased expression of PIGT mRNA] (PMID 22206623)
- [Methionine deficiency co-treated with Choline deficiency co-treated with Folic Acid deficiency] results in decreased methylation of PIGW gene (PMID 20938992)
- [1,2-Dimethylhydrazine co-treated with Folic Acid] results in decreased expression of PIGX mRNA (PMID 22206623)
- [Methionine deficiency co-treated with Choline deficiency co-treated with Folic Acid deficiency] results in decreased methylation of PIGY gene (PMID 20938992)
- [1,2-Dimethylhydrazine co-treated with Folic Acid] results in decreased expression of PIGYL mRNA (PMID 22206623)
- [1,2-Dimethylhydrazine co-treated with Folic Acid] results in increased expression of PIGZ mRNA (PMID 22206623)
- [Methionine deficiency co-treated with Choline deficiency co-treated with Folic Acid deficiency] results in increased methylation of PIK3IP1 gene (PMID 20938992)
- [1,2-Dimethylhydrazine co-treated with Folic Acid] results in decreased expression of PIK3R2 mRNA (PMID 22206623)
- [Methionine deficiency co-treated with Choline deficiency co-treated with Folic Acid deficiency] results in increased methylation of PIK3R3 gene (PMID 20938992)
- [Methionine deficiency co-treated with Choline deficiency co-treated with Folic Acid deficiency] results in increased expression of PIK3R5 mRNA (PMID 20938992)
- Folic Acid inhibits the reaction [Valproic Acid results in decreased expression of PIM1 protein] (PMID 16112698)
- [Methionine deficiency co-treated with Choline deficiency co-treated with Folic Acid deficiency] results in decreased methylation of PIM1 gene (PMID 20938992)
- [1,2-Dimethylhydrazine co-treated with Folic Acid] results in decreased expression of PIM3 mRNA (PMID 22206623)
- [1,2-Dimethylhydrazine co-treated with Folic Acid] results in decreased expression of PIN4 mRNA (PMID 22206623)
- [Methionine deficiency co-treated with Choline deficiency co-treated with Folic Acid deficiency] results in increased expression of PIP4K2A mRNA (PMID 20938992)
- [Methionine deficiency co-treated with Choline deficiency co-treated with Folic Acid deficiency] results in increased methylation of PIP4K2B gene (PMID 20938992)
- [1,2-Dimethylhydrazine co-treated with Folic Acid] results in decreased expression of PIP4K2C mRNA (PMID 22206623)
- [1,2-Dimethylhydrazine co-treated with Folic Acid] results in decreased expression of PISD-PS3 mRNA (PMID 22206623)
- [1,2-Dimethylhydrazine co-treated with Folic Acid] results in decreased expression of PITHD1 mRNA (PMID 22206623)
- [Methionine deficiency co-treated with Choline deficiency co-treated with Folic Acid deficiency] results in increased methylation of PITPNA gene (PMID 20938992)
- [Methionine deficiency co-treated with Choline deficiency co-treated with Folic Acid deficiency] results in decreased expression of PITPNC1 mRNA (PMID 20938992)
- [1,2-Dimethylhydrazine co-treated with Folic Acid] results in decreased expression of PITPNM1 mRNA (PMID 22206623)
- [Methionine deficiency co-treated with Choline deficiency co-treated with Folic Acid deficiency] results in increased methylation of PITPNM1 gene (PMID 20938992)
- [Methionine deficiency co-treated with Choline deficiency co-treated with Folic Acid deficiency] results in decreased methylation of PITX2 gene (PMID 20938992)
- Folic Acid inhibits the reaction [1,2-Dimethylhydrazine results in decreased expression of PITX3 mRNA] (PMID 22206623)
- [Methionine deficiency co-treated with Choline deficiency co-treated with Folic Acid deficiency] results in increased expression of PIWIL2 mRNA (PMID 20938992)
- [1,2-Dimethylhydrazine co-treated with Folic Acid] results in increased expression of PKD2 mRNA (PMID 22206623)
- [Methionine deficiency co-treated with Choline deficiency co-treated with Folic Acid deficiency] results in increased expression of PKD2L2 mRNA (PMID 20938992)
- [Methionine deficiency co-treated with Choline deficiency co-treated with Folic Acid deficiency] results in increased methylation of PKDREJ gene (PMID 20938992)
- [Methionine deficiency co-treated with Choline deficiency co-treated with Folic Acid deficiency] results in increased expression of PKHD1 mRNA (PMID 20938992)
- [Methionine deficiency co-treated with Choline deficiency co-treated with Folic Acid deficiency] results in increased expression of PKIA mRNA (PMID 20938992)
- [Methionine deficiency co-treated with Choline deficiency co-treated with Folic Acid deficiency] results in increased expression of PKIB mRNA (PMID 20938992)
- [Methionine deficiency co-treated with Choline deficiency co-treated with Folic Acid deficiency] results in increased methylation of PKIG gene (PMID 20938992)
- [Methionine deficiency co-treated with Choline deficiency co-treated with Folic Acid deficiency] results in increased expression of PKM mRNA (PMID 20938992)
- [Methionine deficiency co-treated with Choline deficiency co-treated with Folic Acid deficiency] results in increased methylation of PKM gene (PMID 20938992)
- [1,2-Dimethylhydrazine co-treated with Folic Acid] results in increased expression of PKN1 mRNA (PMID 22206623)
- [1,2-Dimethylhydrazine co-treated with Folic Acid] results in decreased expression of PKP1 mRNA (PMID 22206623)
- [Methionine deficiency co-treated with Choline deficiency co-treated with Folic Acid deficiency] results in increased expression of PKP1 mRNA (PMID 20938992)
- [1,2-Dimethylhydrazine co-treated with Folic Acid] results in decreased expression of PKP2 mRNA (PMID 22206623)
- [1,2-Dimethylhydrazine co-treated with Folic Acid] results in decreased expression of PKP4 mRNA (PMID 22206623)
- [1,2-Dimethylhydrazine co-treated with Folic Acid] results in decreased expression of PLA2G4A mRNA (PMID 22206623)
- [Methionine deficiency co-treated with Choline deficiency co-treated with Folic Acid deficiency] results in increased expression of PLA2G4A mRNA (PMID 20938992)
- [Methionine deficiency co-treated with Choline deficiency co-treated with Folic Acid deficiency] results in increased expression of PLA2G5 mRNA (PMID 20938992)
- [Choline deficiency co-treated with Folic Acid deficiency co-treated with Methionine deficiency] results in increased expression of PLA2G7 mRNA (PMID 29127188)
- [Methionine deficiency co-treated with Choline deficiency co-treated with Folic Acid deficiency] results in increased expression of PLA2G7 mRNA (PMID 20938992)
- [1,2-Dimethylhydrazine co-treated with Folic Acid] results in decreased expression of PLAC8 mRNA (PMID 22206623)
- [Methionine deficiency co-treated with Choline deficiency co-treated with Folic Acid deficiency] results in increased expression of PLAC8 mRNA (PMID 20938992)
- [1,2-Dimethylhydrazine co-treated with Folic Acid] results in decreased expression of PLAC9 mRNA (PMID 22206623)
- [Methionine deficiency co-treated with Choline deficiency co-treated with Folic Acid deficiency] results in increased expression of PLAGL1 mRNA (PMID 20938992)
- [Methionine deficiency co-treated with Choline deficiency co-treated with Folic Acid deficiency] results in increased expression of PLAT mRNA (PMID 20938992)
- [Methionine deficiency co-treated with Choline deficiency co-treated with Folic Acid deficiency] results in increased expression of PLAU mRNA (PMID 20938992)
- [Choline deficiency co-treated with Folic Acid deficiency co-treated with Methionine deficiency] results in increased expression of PLAUR mRNA (PMID 29127188)
- [Methionine deficiency co-treated with Choline deficiency co-treated with Folic Acid deficiency] results in increased expression of PLAUR mRNA (PMID 20938992)
- [Methionine deficiency co-treated with Choline deficiency co-treated with Folic Acid deficiency] results in decreased expression of PLCB1 mRNA (PMID 20938992)
- [Methionine deficiency co-treated with Choline deficiency co-treated with Folic Acid deficiency] results in decreased methylation of and results in increased expression of PLCD1 (PMID 20938992)
- [Methionine deficiency co-treated with Choline deficiency co-treated with Folic Acid deficiency] results in decreased methylation of PLCD1 gene (PMID 20938992)
- [Methionine deficiency co-treated with Choline deficiency co-treated with Folic Acid deficiency] results in increased expression of PLCD1 mRNA (PMID 20938992)
- [Methionine deficiency co-treated with Choline deficiency co-treated with Folic Acid deficiency] results in increased expression of PLCD3 mRNA (PMID 20938992)
- [Methionine deficiency co-treated with Choline deficiency co-treated with Folic Acid deficiency] results in increased expression of PLCE1 mRNA (PMID 20938992)
- [Methionine deficiency co-treated with Choline deficiency co-treated with Folic Acid deficiency] results in decreased expression of PLCG1 mRNA (PMID 20938992)
- [1,2-Dimethylhydrazine co-treated with Folic Acid] results in decreased expression of PLCH2 mRNA (PMID 22206623)
- [1,2-Dimethylhydrazine co-treated with Folic Acid] results in decreased expression of PLCL2 mRNA (PMID 22206623)
- [1,2-Dimethylhydrazine co-treated with Folic Acid] results in increased expression of PLEK mRNA (PMID 22206623)
- [Methionine deficiency co-treated with Choline deficiency co-treated with Folic Acid deficiency] results in increased expression of PLEK mRNA (PMID 20938992)
- [Methionine deficiency co-treated with Choline deficiency co-treated with Folic Acid deficiency] results in increased expression of PLEK2 mRNA (PMID 20938992)
- [Methionine deficiency co-treated with Choline deficiency co-treated with Folic Acid deficiency] results in increased expression of PLEKHA1 mRNA (PMID 20938992)
- [Methionine deficiency co-treated with Choline deficiency co-treated with Folic Acid deficiency] results in increased expression of PLEKHA2 mRNA (PMID 20938992)
- [1,2-Dimethylhydrazine co-treated with Folic Acid] results in decreased expression of PLEKHA3 mRNA (PMID 22206623)
- Folic Acid inhibits the reaction [1,2-Dimethylhydrazine results in increased expression of PLEKHA4 mRNA] (PMID 22206623)
- [Methionine deficiency co-treated with Choline deficiency co-treated with Folic Acid deficiency] results in increased expression of PLEKHA4 mRNA (PMID 20938992)
- Folic Acid inhibits the reaction [1,2-Dimethylhydrazine results in decreased expression of PLEKHA5 mRNA] (PMID 22206623)
- Folic Acid inhibits the reaction [1,2-Dimethylhydrazine results in increased expression of PLEKHA6 mRNA] (PMID 22206623)
- Folic Acid inhibits the reaction [1,2-Dimethylhydrazine results in decreased expression of PLEKHA8 mRNA] (PMID 22206623)
- [1,2-Dimethylhydrazine co-treated with Folic Acid] results in decreased expression of PLEKHB1 mRNA (PMID 22206623)
- [1,2-Dimethylhydrazine co-treated with Folic Acid] results in decreased expression of PLEKHB2 mRNA (PMID 22206623)
- [1,2-Dimethylhydrazine co-treated with Folic Acid] results in decreased expression of PLEKHF2 mRNA (PMID 22206623)
- [1,2-Dimethylhydrazine co-treated with Folic Acid] results in decreased expression of PLEKHG3 mRNA (PMID 22206623)
- [1,2-Dimethylhydrazine co-treated with Folic Acid] results in decreased expression of PLEKHG6 mRNA (PMID 22206623)
- Folic Acid inhibits the reaction [1,2-Dimethylhydrazine results in decreased expression of PLEKHH1 mRNA] (PMID 22206623)
- [Methionine deficiency co-treated with Choline deficiency co-treated with Folic Acid deficiency] results in increased expression of PLEKHH1 mRNA (PMID 20938992)
- [Methionine deficiency co-treated with Choline deficiency co-treated with Folic Acid deficiency] results in decreased methylation of PLEKHH2 gene (PMID 20938992)
- [1,2-Dimethylhydrazine co-treated with Folic Acid] results in decreased expression of PLEKHH3 mRNA (PMID 22206623)
- [1,2-Dimethylhydrazine co-treated with Folic Acid] results in decreased expression of PLEKHM1 mRNA (PMID 22206623)
- Folic Acid inhibits the reaction [1,2-Dimethylhydrazine results in decreased expression of PLEKHM3 mRNA] (PMID 22206623)
- [1,2-Dimethylhydrazine co-treated with Folic Acid] results in decreased expression of PLET1 mRNA (PMID 22206623)
- [Methionine deficiency co-treated with Choline deficiency co-treated with Folic Acid deficiency] results in decreased expression of PLG mRNA (PMID 20938992)
- [1,2-Dimethylhydrazine co-treated with Folic Acid] results in decreased expression of PLGRKT mRNA (PMID 22206623)
- [1,2-Dimethylhydrazine co-treated with Folic Acid] results in decreased expression of PLIN2 mRNA (PMID 22206623)
- [1,2-Dimethylhydrazine co-treated with Folic Acid] results in decreased expression of PLIN3 mRNA (PMID 22206623)
- [Methionine deficiency co-treated with Choline deficiency co-treated with Folic Acid deficiency] results in increased expression of PLK1 mRNA (PMID 20938992)
- [Methionine deficiency co-treated with Choline deficiency co-treated with Folic Acid deficiency] results in decreased methylation of and results in increased expression of PLOD2 (PMID 20938992)
- [Methionine deficiency co-treated with Choline deficiency co-treated with Folic Acid deficiency] results in decreased methylation of PLOD2 gene (PMID 20938992)
- [Methionine deficiency co-treated with Choline deficiency co-treated with Folic Acid deficiency] results in increased expression of PLOD2 mRNA (PMID 20938992)
- [Methionine deficiency co-treated with Choline deficiency co-treated with Folic Acid deficiency] results in decreased methylation of PLOD3 gene (PMID 20938992)
- [1,2-Dimethylhydrazine co-treated with Folic Acid] results in decreased expression of PLP2 mRNA (PMID 22206623)
- [Methionine deficiency co-treated with Choline deficiency co-treated with Folic Acid deficiency] results in increased expression of PLP2 mRNA (PMID 20938992)
- [Methionine deficiency co-treated with Choline deficiency co-treated with Folic Acid deficiency] results in decreased expression of PLPBP mRNA (PMID 20938992)
- [1,2-Dimethylhydrazine co-treated with Folic Acid] results in decreased expression of PLPP1 mRNA (PMID 22206623)
- [1,2-Dimethylhydrazine co-treated with Folic Acid] results in decreased expression of PLPP3 mRNA (PMID 22206623)
- [Methionine deficiency co-treated with Choline deficiency co-treated with Folic Acid deficiency] results in decreased expression of PLPP3 mRNA (PMID 20938992)
- [1,2-Dimethylhydrazine co-treated with Folic Acid] results in decreased expression of PLPP5 mRNA (PMID 22206623)
- [1,2-Dimethylhydrazine co-treated with Folic Acid] results in decreased expression of PLRG1 mRNA (PMID 22206623)
- [1,2-Dimethylhydrazine co-treated with Folic Acid] results in decreased expression of PLS3 mRNA (PMID 22206623)
- [1,2-Dimethylhydrazine co-treated with Folic Acid] results in decreased expression of PLSCR1 mRNA (PMID 22206623)
- [Methionine deficiency co-treated with Choline deficiency co-treated with Folic Acid deficiency] results in increased expression of PLSCR1 mRNA (PMID 20938992)
- [1,2-Dimethylhydrazine co-treated with Folic Acid] results in increased expression of PLSCR3 mRNA (PMID 22206623)
- [Methionine deficiency co-treated with Choline deficiency co-treated with Folic Acid deficiency] results in increased expression of PLSCR4 mRNA (PMID 20938992)
- Folic Acid inhibits the reaction [1,2-Dimethylhydrazine results in increased expression of PLVAP mRNA] (PMID 22206623)
- [Methionine deficiency co-treated with Choline deficiency co-treated with Folic Acid deficiency] results in decreased methylation of PLVAP gene (PMID 20938992)
- [Methionine deficiency co-treated with Choline deficiency co-treated with Folic Acid deficiency] results in increased expression of PLXDC2 mRNA (PMID 20938992)
- [Methionine deficiency co-treated with Choline deficiency co-treated with Folic Acid deficiency] results in increased methylation of PLXNA3 gene (PMID 20938992)
- [1,2-Dimethylhydrazine co-treated with Folic Acid] results in increased expression of PLXNB2 mRNA (PMID 22206623)
- [Methionine deficiency co-treated with Choline deficiency co-treated with Folic Acid deficiency] results in increased expression of PMAIP1 mRNA (PMID 20938992)
- [1,2-Dimethylhydrazine co-treated with Folic Acid] results in decreased expression of PMF1 mRNA (PMID 22206623)
- [Methionine deficiency co-treated with Choline deficiency co-treated with Folic Acid deficiency] results in decreased methylation of PMF1 gene (PMID 20938992)
- Folic Acid inhibits the reaction [1,2-Dimethylhydrazine results in increased expression of PMM1 mRNA] (PMID 22206623)
- [Methionine deficiency co-treated with Choline deficiency co-treated with Folic Acid deficiency] results in decreased methylation of PMM2 gene (PMID 20938992)
- [1,2-Dimethylhydrazine co-treated with Folic Acid] results in decreased expression of PMP22 mRNA (PMID 22206623)
- [Methionine deficiency co-treated with Choline deficiency co-treated with Folic Acid deficiency] results in increased expression of PMP22 mRNA (PMID 20938992)
- [1,2-Dimethylhydrazine co-treated with Folic Acid] results in decreased expression of PMPCA mRNA (PMID 22206623)
- [1,2-Dimethylhydrazine co-treated with Folic Acid] results in decreased expression of PMPCB mRNA (PMID 22206623)
- [Methionine deficiency co-treated with Choline deficiency co-treated with Folic Acid deficiency] results in increased expression of PNCK mRNA (PMID 20938992)
- [1,2-Dimethylhydrazine co-treated with Folic Acid] results in increased expression of PNISR mRNA (PMID 22206623)
- [1,2-Dimethylhydrazine co-treated with Folic Acid] results in decreased expression of PNKD mRNA (PMID 22206623)
- [Methionine deficiency co-treated with Choline deficiency co-treated with Folic Acid deficiency] results in decreased expression of PNKD mRNA (PMID 20938992)
- Folic Acid inhibits the reaction [1,2-Dimethylhydrazine results in increased expression of PNKP mRNA] (PMID 22206623)
- [1,2-Dimethylhydrazine co-treated with Folic Acid] results in decreased expression of PNN mRNA (PMID 22206623)
- [1,2-Dimethylhydrazine co-treated with Folic Acid] results in decreased expression of PNO1 mRNA (PMID 22206623)
- Folic Acid inhibits the reaction [1,2-Dimethylhydrazine results in increased expression of PNP mRNA] (PMID 22206623)
- [Methionine deficiency co-treated with Choline deficiency co-treated with Folic Acid deficiency] results in decreased methylation of PNPLA2 gene (PMID 20938992)
- [Methionine deficiency co-treated with Choline deficiency co-treated with Folic Acid deficiency] results in decreased methylation of PNPLA3 gene (PMID 20938992)
- [Methionine deficiency co-treated with Choline deficiency co-treated with Folic Acid deficiency] results in decreased methylation of PNPLA8 gene (PMID 20938992)
- [1,2-Dimethylhydrazine co-treated with Folic Acid] results in decreased expression of PNPT1 mRNA (PMID 22206623)
- [1,2-Dimethylhydrazine co-treated with Folic Acid] results in decreased expression of PNRC1 mRNA (PMID 22206623)
- [Methionine deficiency co-treated with Choline deficiency co-treated with Folic Acid deficiency] results in decreased methylation of PNRC1 gene (PMID 20938992)
- [1,2-Dimethylhydrazine co-treated with Folic Acid] results in decreased expression of PNRC2 mRNA (PMID 22206623)
- [Methionine deficiency co-treated with Choline deficiency co-treated with Folic Acid deficiency] results in increased expression of PODXL2 mRNA (PMID 20938992)
